Pathway figure: Sizing up Surfactant Synthesis
Paper: Sizing up Surfactant Synthesis. Seung Hye Han, et al. Cell Metab. 2014 Aug 5;20(2):195-196. PMC4150389, Figure 1

Caption: Top: The de novo pathway involves the acylation of lysophosphatidic acid catalyzed by a lysophosphatidic acid acyltransferase (LPAAT) generating phosphatidic acid. LPAAT exhibits substrate selectivity for linoleoly CoA or docosahexaenoly CoA (18:2 or 22:6, respectively) as acyl groups. Phosphatidic acid in a series of subsequent steps (not shown) can be converted to lysophosphatidylcholine, which lacks its sn-2 linked acyl group and in turn can serve as a substrate for the remodeling pathway. Bottom: In phosphatidylcholine (PC) remodeling in lung epithelia, lysophosphatidylcholine is reacylated with palmitoyl CoA through actions of a lysophosphatidylcholine acyltransferase (LPCAT) at the sn-2 position of the glycerol backbone. Unlike LPAATs, LPCATS exhibit substrate selectivity for palmitoyl CoA (or oleoyl-CoA, not shown). This reaction generates the product, dipalmitoyl phosphatidylcholine, the major surface-active component of surfactant.
